EC 3.5.1.75: urethanase

Reaction catalysed:
- urethane + H2O + H(+) = ethanol + NH4(+) + CO2
Other names: urethane hydrolase
Class: Hydrolases (EC 3.-.-.-) > Acting on carbon-nitrogen bonds, other than peptide bonds (EC 3.5.-.-) > In linear amides (EC 3.5.1.-)
Rhea reactions: urethane + H2O + H(+) = ethanol + NH4(+) + CO2 (RHEA:21372)

Swiss-Prot proteins (1 in 1 organisms):
- Agrobacterium tumefaciens: amdA (Q9AHE8)
